Iron
Danio rerio, Comparative Toxicogenomics Database, MeSH D007501

Iron affects the localization of protein:
- mtf1 (PMID 17269467)

Iron results in increased expression of mRNA:
- mtf1 (PMID 17269467)

Effects on cell and tissue processes:
- Cholecalciferol inhibits the reaction [[RSL3 compound results in increased iron ion homeostasis] which results in increased abundance of Iron], in Liver (PMID 38081571)
- ferrostatin-1 inhibits the reaction [[RSL3 compound results in increased iron ion homeostasis] which results in increased abundance of Iron], in Liver (PMID 38081571)
- [RSL3 compound results in increased iron ion homeostasis] which results in increased abundance of Iron, in Liver (PMID 38081571)
